Calcium signals tune the fidelity of transcriptional responses
Calcium signals tune the fidelity of transcriptional responses. Yandong Zhou, et al. Mol Cell. 2015 Apr 16;58(2):197-199. PMC4743736, F1a

Transcriptional control through integrated Ca2+ signal transduction pathways. (A) In a resting cell, cytoplasmic Ca2+ is maintained at approximately 100 nM (blue) by endoplasmic reticulum (ER) Ca2+ pumps (EP) and plasma membrane (PM) Ca2+ pumps (PP). Ca2+ levels outside the cell and within the ER lumen and nuclear envelope (NE) are much higher, approximately 1 mM (yellow). Components of the Ca2+signaling pathway include tyrosine kinase receptors (TKR), phospholipase C-γ (PLC-γ), G protein-coupled receptors (GPCR), G protein q (Gq), phospholipase C-β (PLC-β), phosphatidylinositol 4,5-bisphosphate (PIP2), inositol 1,4,5-trisphosphate (IP3), InsP3 receptor (IP3R), STIM proteins (STIM), Orai channels (Or), calmodulin (CaM), calcineurin (CN), nuclear factor of activated T cells (NFAT1 and NFAT4) shown in their cytoplasmic, phosphorylated state. (B) A cell in which Ca2+ signals are induced by maximal levels of TKR or GPCR agonists, inducing PIP2 breakdown to release high levels of InsP3 which activates large pulsatile ER Ca2+ release through InsP3Rs, manifested as global Ca2+ oscillations that traverse the cytoplasm to activate cellular responses. The cytosolic Ca2+ pulses penetrate within the nucleoplasmic space through permeable nuclear envelope pores. Ca2+ release from ER, depletes luminal stored Ca2+ (grey shading). STIM proteins, widely distributed across ER in the resting state, become activated and translocate into ER-PM junctions where they contact the PM and expose an Orai channel binding domain that tethers and gates Orai channels to allow Ca2+ to enter the cytosol. The Orai-mediated Ca2+ entry provides highly localized Ca2+ signals (within a few nm of the PM; yellow shading). The entering Ca2+ binds to CaM and triggers CN association and activates CN phosphatase activity which dephosphorylates NFAT1 and NFAT4 exposing nuclear import signal sequences. The dephosphorylated NFAT1 and NFAT4 molecules enter the nucleus wherein they each target distinct arrays of genes. The continuation of Ca2+ signals induces retention of NFAT molecules in the nucleus and prolonged gene expression. (C) A cell in which submaximal levels of TKR or GPCR agonists induces modest InsP3 levels and smaller, less frequent pulses of Ca2+ in the cytoplasm. STIM and Orai proteins are still activated, albeit to a lower extent, and Ca2+ entry triggers NFAT1 and NFAT4 phosphorylation and nuclear import. Within the nucleus, the smaller pulsatile rises in Ca2+ are insufficient to retain NFAT4, but NFAT1 remains activated in the nucleus despite the lower nucleoplasmic Ca2+. The lower nuclear Ca2+ may specifically trigger an increased rate of phosphorylation and faster export of NFAT4 from the nucleus compared to NFAT1. Since NFAT1 and NFAT4 target different genes, the pattern of transcription is tuned by both the Orai-mediated Ca2+ entry, and the frequency of Ca2+ pulses released from ER.

Text mining of the figure suggests these Homo sapiens genes: PLCB2, PLCB3, PLCG1, NMUR1, GNA11, GNA15, PLCG2, PLCB1, NFATC2, TKTL1, PLCB4, NFATC3, GNAQ, GNA14
